Enzyme: N-acetylglucosamine deacetylase
EC 3.5.1.33
Class: Hydrolases > Acting on carbon-nitrogen bonds, other than peptide bonds > In linear amides
Systematic name: N-acetyl-D-glucosamine amidohydrolase
Also called: acetylaminodeoxyglucose acetylhydrolase; N-acetyl-D-glucosaminyl N-deacetylase

Reaction:
N-acetyl-D-glucosamine + H2O = D-glucosamine + acetate

Reactions in KEGG:
N-Acetyl-D-glucosamine + H2O <=> D-Glucosamine + Acetate (R01200)

Substrates:
N-acetyl-D-glucosamine; H2O

Products:
D-glucosamine; acetate

Pathways:
Amino sugar and nucleotide sugar metabolism (map00520)
Metabolic pathways (map01100)

History:
EC 3.5.1.33 created 1972

References:
ROSEMAN S. Glucosamine metabolism.  I.  N-acetylglucosamine deacetylase. J Biol Chem 226:115-24 (1957) PMID:13428742
